Relations of Homo sapiens TESK1 in HumanCyc, through Pathway Commons
Pathway Commons derived these pairs by rule from the database's reactions. Any PMIDs belong to those reactions, and may not test the pair.

TESK1 catalyses a step that follows the step catalysed by OGA [PMID 11788610].
TESK1 controls consumption of Protein serine.